(Gal)3 (GalNAc)2 (Glc)1 (GlcNAc)2 (LFuc)2 (Cer)1
KEGG glycan G04389

Properties:
  Mass: 1753.6 (Cer)
  Composition: (Gal)3 (GalNAc)2 (Glc)1 (GlcNAc)2 (LFuc)2 (Cer)1

Cross-references:
  CCSD
  GlyTouCan: G03819SO
  JCGGDB: JCGG-STR000919
